Polychlorinated Dibenzodioxins
Gallus gallus, Comparative Toxicogenomics Database, MeSH D000072317

Interactions in context:
- Polychlorinated Dibenzodioxins binds to and results in increased activity of AHR protein (PMID 11294989)
